MNXR123873: RXNQT-4366.c

Reaction: methyl salicylate (MNXM12250) + H2O (WATER) = H(+) (MNXM1) + methanol (MNXM729799) + salicylate (MNXM730078)
Mass and charge balanced.
Compounds:
- methyl salicylate (MNXM12250; chebi:31832), C8H8O3, charge 0, SMILES COC(=O)C1=C(O)C=CC=C1
- H2O (WATER; mnx:WATER), H2O, charge 0, SMILES [H]O[H]
- H(+) (MNXM1; mnx:PROTON), H, charge 1, SMILES [H+]
- methanol (MNXM729799; chebi:17790), CH4O, charge 0, SMILES [H]OC([H])([H])[H]
- salicylate (MNXM730078; chebi:30762), C7H5O3, charge -1, SMILES O=C([O-])C1=C(O)C=CC=C1
EC numbers: 3.1.1.1 (carboxylesterase)

The same reaction in each source database:
- MetaCyc RXNQT-4366: methylsalicylate + H2O => H+ + salicylate + methanol
- Rhea 33611: methyl salicylate + H2O = salicylate + methanol + H(+)
- ModelSEED rxn27089 (RXNQT-4366.c): H2O + Methyl salicylate = H+ + Methanol + SALC
- ModelSEED rxn33413 (RXNQT-4366; rxn1523_r): H2O + Methyl salicylate = H+ + Methanol + SALC
- ModelSEED rxn38704 (RXNQT-4366.e): H2O + Methyl salicylate = H+ + Methanol + SALC
- ModelSEED rxn38705 (RXNQT-4366.v): H2O + Methyl salicylate = H+ + Methanol + SALC
